Target: PPP2R2C
Organism: Homo sapiens
Identifier: Q9Y2T4
Protein name: Serine/threonine-protein phosphatase 2A 55 kDa regulatory subunit B gamma isoform

Regulation collected from pathway and interaction resources:
1. MDM2 (E3 ubiquitin-protein ligase Mdm2) inhibits PPP2R2C [SPIKE; PMID 21460856]
2. Signalling regulators without a cited paper, each acts on PPP2R2C: RAF1 [PhosphoPoint]
3. MYCN (N-myc proto-oncogene protein) induces transcription of PPP2R2C [HOCOMOCO, HTRI, HTRIdb, DoRothEA confidence C; PMID 16093321]
4. Transcription factors without a cited paper, each regulates transcription of PPP2R2C: AR [JASPAR, RegNetwork, TRED, DoRothEA confidence C]
5. Binding partners, no direction known: PPP2CA [HINT, IntAct; PMID 19156129, 24126060, 33961781]

Intercellular roles and location: intracellular